Hydrogen sulfide biosynthesis in Rhizobium etli (strain ATCC 51251 / DSM 11541 / JCM 21823 / NBRC 15573 / CFN 42)

Class: Sulfur metabolism

Sub-pathway: sulfite from sulfate
Step 1 of 3: Sulfate adenylyltransferase subunit 2, gene cysD (RHE_CH01131), UniProt Q2KB48, EC 2.7.7.4
  sulfate + ATP + H(+) = adenosine 5'-phosphosulfate + diphosphate [RHEA:18133]
  Function: With CysN forms the ATP sulfurylase (ATPS) that catalyzes the adenylation of sulfate producing adenosine 5'-phosphosulfate (APS) and diphosphate, the first enzymatic step in sulfur assimilation pathway. APS synthesis involves the formation of a high-energy phosphoric-sulfuric acid anhydride bond driven by GTP hydrolysis by CysN coupled to ATP hydrolysis by CysD.
  Evidence for the pathway: by sequence model
